Organism: Brucella suis (strain ATCC 23445 / NCTC 10510)

Sub-pathway: 7,8-dihydroneopterin triphosphate from GTP
Step 1 of 1: GTP cyclohydrolase 1, gene folE (BSUIS_A1119), UniProt B0CGM4, EC 3.5.4.16
  GTP + H2O = 7,8-dihydroneopterin 3'-triphosphate + formate + H(+) [RHEA:17473]
  Evidence for the pathway: by sequence model

Pathway: 7,8-dihydroneopterin triphosphate biosynthesis (cofactor biosynthesis) in Brucella suis (strain ATCC 23445 / NCTC 10510).
